# ADGRE5
Type: protein
Organism: Homo sapiens
Identifier: P48960
Protein name: Adhesion G protein-coupled receptor E5

Curated causal relations that act on it:
CD55 (Complement decay-accelerating factor) up-regulates ADGRE5 by binding.
  Evidence (PMID 12417446; Homo sapiens, brain): This interaction may facilitate cell activation and migration through the blood-brain barrier. In addition, cd97-cd55 interactions in the parenchyma of the brain may contribute to the inflammation.

hsa-mir-126-5p (microRNA) represses the expression of ADGRE5 by post transcriptional regulation.
  Evidence (PMID 24274104; Homo sapiens, MDA-MB-231 cell): This approach led us to the discovery that CD97, a pro-metastatic adhesion G-protein coupled receptor (GPCR), is a direct target of miR-126.  These results confirm the binding site for miR-126 in the 3'-UTR OF CD97